MNXR151280: reaction in the MetaNetX namespace

Reaction: H(+) + geranylgeranyl bacteriochlorophyllide b + NADPH = NADP(+) + dihydrogeranylgeranyl bacteriochlorophyllide b
Mass and charge balanced.

The same reaction in each source database:
- MetaCyc RXN-17481: dihydrogeranylgeranyl bacteriochlorophyllide b + NADP+ <= geranylgeranyl bacteriochlorophyllide b + NADPH + H+
